Reaction: Lumirhodopsin (MNXM735303) = Metarhodopsin (MNXM735304)
Not balanced or not checked.
Compounds:
- Lumirhodopsin (MNXM735303; seedM:cpd03511), C20H28*, charge 0, SMILES [*]=C/C=C(C)/C=C/C=C(C)/C=C/C1=C(C)CCCC1(C)C
- Metarhodopsin (MNXM735304; seedM:cpd03512), C20H28*, charge 0, SMILES [*]=C/C=C(C)/C=C/C=C(C)/C=C/C1=C(C)CCCC1(C)C

The same reaction in each source database:
- ModelSEED: Lumirhodopsin = Metarhodopsin

Names: R06194

Source identifiers: ModelSEED rxn04144
MetaNetX MNXR145479
